HprSR Two-Component Signal Transduction System

Organism: Escherichia coli K-12 MG1655
Source: EcoCyc 27.1

Reaction steps:
1. DNA-binding transcriptional dual regulator HprR [cytosol] + HprS-N-phospho-L-histidine [inner membrane] => DNA-binding transcriptional dual regulator HprR-phosphorylated [cytosol] + sensor histidine kinase HprS [inner membrane] (EC 2.7.99; RXN0-7407; location: inner membrane (sensu Gram-negative Bacteria), cytosol)
   no enzyme is linked to this step in the database
2. sensor histidine kinase HprS [membrane] + ATP [in] => HprS-N-phospho-L-histidine [membrane] + ADP [in] (EC 2.7.13.3; RXN0-7406; location: inner membrane (sensu Gram-negative Bacteria))
   no enzyme is linked to this step in the database

Genes (2): hprR, hprS

Identifier: PWY0-1588
Synonyms: HprSR TCS
Pathway class: Signal transduction pathways
Evidence: computational, experimental
References: PMID 34898261, 35816552, 15522865, 9205844

Summary:
hprS and hprR encode the sensor histidine kinase and response regulator respectively, of a two-component signal transduction system. The HprSR two-component system is implicated in the stress response to reactive chlorine spcies (RCS); HprSR senses hypochlorous acid (HOCl) and related reactive chlorine species and induces expression of a protein-L-methionine sulfoxide reducing system which functions to repair periplasmic proteins with oxidative damage [PMID 26641313, 34898261, 36271735]. HOCl is a better signal than hydrogen peroxide (H2O2) for HprSR activation [PMID 34898261]. 

Cross-talk between HprSR and the copper(II) responsive CusSR two-component system has been identified although the physiological relevence is uncertain: phosphorylated HprS transfers phosphate to both its cognate partner HprR and to non-cognate CusR in vitro (stage 2 cross-talk) while the transcription factors HprR and CusR recognize and bind to essentially the same DNA sequence (stage 3 cross-talk) [PMID 15522865, 25568260, 27983483] (see further [PMID 35816552]). 

hpr: hydrogen peroxide response [PMID 25568260, 27983483]
